A drug group

This drug group is Cysteamine.
KEGG drug group DG02658
Also called: Mercaptamine

Members
  D03634  Cysteamine (USAN); Mercaptamine (INN)
  D03635  Cysteamine hydrochloride (JAN/USAN)  <JP/US>
  D10468  Cysteamine bitartrate (JAN)  <JP/US>

Comment
  ATC code: A16AA04
